# DNAJA1 protein (gene DNAJA1, UniProt A6QM13, BMDBP02443)

Organism: Bos taurus
Type: enzyme
General function: Posttranslational modification, protein turnover, chaperones

## Associated metabolites
Zinc